malonate decarboxylase activation

2 reactions in ModelSEED biochemistry, ordered through shared intermediates.

1. ATP:3'-dephospho-CoA 5-triphosphoribosyltransferase (rxn09320): ATP + Dephospho-CoA <=> Adenine + 2'-(5''-triphosphoribosyl)-3'-dephospho-CoA. EC 2.4.2.52, 2.7.8.25
2. malonate decarboxylase holo-[acyl-carrier protein] synthase (rxn25372): 2'-(5''-triphosphoribosyl)-3'-dephospho-CoA + apo-malonate-decarboxylases <=> PPi + Holo-malonate-decarboxylases. EC 2.7.7.66

Classes: Cofactor, Prosthetic Group, Electron Carrier, and Vitamin Biosynthesis